AVL9 (SGD:S000004104)
Organism: Saccharomyces cerevisiae S288C
Type: Gene Ontology causal activity model

Annotated activities:
- AVL9 has GTPase activator activity; input ARF1; part of negative regulation of GTPase activity [PMID 42714338]
- AVL9 acts in post-Golgi vesicle-mediated transport [PMID 17229886]
- AVL9 has small GTPase binding; input SEC4 [PMID 42714338]
Other statements:
- AVL9 (active in cellular bud neck) [PMID 42714338]
- AVL9 (active in cellular bud tip) [PMID 42714338]
- AVL9 (active in secretory vesicle) [PMID 42714338]
- AVL9 (located in cellular bud neck) [PMID 26928762]
- AVL9 (located in cellular bud tip) [PMID 22842922]
- AVL9 (located in cytoplasm) [PMID 14562095]
- AVL9 (located in cytoplasm) [PMID 22842922]